TNK1 (tyrosine kinase non receptor 1)
Homo sapiens, PhosphoSitePlus kinase-substrate dataset

Notation: residue and position, then seven residues on each side, with modifiable residues in lower case

Substrates (1):
- TNK1 (tyrosine kinase non receptor 1): Y277 LGGARGRyVMGGPRP in PK_Tyr_Ser-Thr (in vivo)
